A drug

Properties:
Formula: C20H24N2OS
Exact mass: 340.1609
Mol weight: 340.48

Efficacy:
Sedative-hypnotic

Interactions:
DDI search

The drug described above: Propiomazine (USAN/INN)
KEGG drug D02361

Classification:
Anatomical Therapeutic Chemical (ATC) classification > N NERVOUS SYSTEM > N05 PSYCHOLEPTICS > N05C HYPNOTICS AND SEDATIVES > N05CM Other hypnotics and sedatives > N05CM06 Propiomazine

Comment:
Same as: C07405
ATC code: N05CM06
Chemical structure group: DG00924

Cross-references:
CAS: 362-29-8
PubChem: 7849420
LigandBox: D02361
NIKKAJI: J5.699E
